Possible Homo sapiens genes, matched automatically to the figure's text: RNASE1, MTG1, EFHC1, FMN1, BRCA2, FLAD1, FANCD2, PSEN1

Caption: The riboflavin biosynthetic pathway. Riboflavin is synthesized from GTP and ribulose-5-phosphate, two derivatives of the purine pathway and the pentose phosphate pathway, respectively. Rib1, Rib2, and Rib7 convert GTP into 5-amino-6-ribitylamino-2,4(1H,3H)-pyrimidinedione 5′-phosphate which is then dephosphorylated by a yet unknown enzyme. Ribulose-5-phosphate is converted by Rib3 and Rib4 to 6,7-dimethyl-8-ribityllumazine. Finally, Rib5 converts these two intermediates into riboflavin. Riboflavin can be converted into FMN or FAD by Fmn1 and/or Fad1 (28, 29)
Paper: The riboflavin biosynthetic pathway as a novel target for antifungal drugs against Candida species. Jana Nysten, et al. mBio. 2024 Nov;15(11). PMC11559065, F1
Pathway figure: Riboflavin biosynthetic pathway
